One subsystem of iRM23NL: Genome-scale metabolic model of Rothia mucilaginosa DSM20746 (BioModels MODEL2310240001), a genome-scale metabolic model of Rothia mucilaginosa ATCC 25296: 19 reactions and 12 genes.

1. S-adenosylhomocysteine nucleosidase, EC 3.2.2.9
   S-Adenosyl-L-homocysteine + H2O → Adenine + S-Ribosyl-L-homocysteine  (cytosol)
   Genes: mtnN [ROTMU0001_RS02260]

2. S-ribosylhomocysteine cleavage enzyme, EC 4.4.1.21
   S-Ribosyl-L-homocysteine → 4,5-dihydroxy-2,3-pentanedione + L-Homocysteine  (cytosol)
   Genes: ROTMU0001_RS02265

3. Methionine synthase, EC 2.1.1.13
   5-Methyltetrahydrofolate + L-Homocysteine → H+ + L-Methionine + 5,6,7,8-Tetrahydrofolate  (cytosol)

4. Methionine adenosyltransferase, EC 2.5.1.6
   ATP + H2O + L-Methionine → S-Adenosyl-L-methionine + Phosphate + Diphosphate  (cytosol)
   Genes: metK [ROTMU0001_RS08095]

5. Methionine g lyase, EC 4.4.1.11
   L-Methionine + H2O → Methanethiol + Ammonium + 2-Oxobutanoate  (cytosol)

6. Aspartate kinase, EC 2.7.2.4
   L-Aspartate + ATP → 4-Phospho-L-aspartate + ADP  (cytosol)
   Genes: ROTMU0001_RS08675

7. Aspartate-semialdehyde dehydrogenase, EC 1.2.1.11
   L-Aspartate 4-semialdehyde + NADP+ + Phosphate ⇌ 4-Phospho-L-aspartate + H+ + NADPH  (cytosol)
   Genes: asd [ROTMU0001_RS04335]

8. Homoserine dehydrogenase (NADPH), EC 1.1.1.3
   L-Homoserine + NADP+ ⇌ L-Aspartate 4-semialdehyde + H+ + NADPH  (cytosol)
   Genes: ROTMU0001_RS01665

9. Homoserine O trans acetylase, EC 2.3.1.31
   Acetyl-CoA + L-Homoserine → O Acetyl L homoserine + CoA  (cytosol)
   Genes: ROTMU0001_RS08320

10. O acetylhomoserine  thiol  lyase, EC 2.5.1.49
   O Acetyl L homoserine + Hydrogen sulfide → Acetate + H+ + L-Homocysteine  (cytosol)
   Genes: ROTMU0001_RS08320 or ROTMU0001_RS08860

11. Metb1 (rev), EC 2.5.1.48
   O Acetyl L homoserine + L-Cysteine ⇌ Acetate + L-Cystathionine + H+  (cytosol)
   Genes: ROTMU0001_RS08860

12. Cystathionine g lyase, EC 4.4.1.1
   L-Cystathionine + H2O → 2-Oxobutanoate + L-Cysteine + Ammonium  (cytosol)
   Genes: ROTMU0001_RS08860

13. Cysteine Desulfhydrase, EC 4.4.1.1, 4.4.1.28, 4.4.1.8
   L-Cysteine + H2O → Hydrogen sulfide + Ammonium + Pyruvate  (cytosol)
   Genes: ROTMU0001_RS08860

14. Cysteine synthase, EC 2.5.1.47, 2.5.1.65
   O-Acetyl-L-serine + Hydrogen sulfide → Acetate + L-Cysteine + H+  (cytosol)
   Genes: cysK [ROTMU0001_RS00185] or ROTMU0001_RS08320 or ROTMU0001_RS06650

15. Cysteine oxidase, EC 1.13.11.20
   L-Cysteine + O2 → 3-Sulfino-L-alanine + H+  (cytosol)

16. Cystathionine b-lyase, EC 4.4.1.8
   L-Cystathionine + H2O → L-Homocysteine + Ammonium + Pyruvate  (cytosol)
   Genes: ROTMU0001_RS08860

17. L methionine S oxide reductase  trdrd, EC 1.8.4.13, 1.8.4.14
   L Methionine S oxide + Reduced thioredoxin → H2O + L-Methionine + Oxidized thioredoxin  (cytosol)
   Genes: msrA [ROTMU0001_RS00505]

18. Serine O-acetyltransferase, EC 2.3.1.30
   Acetyl-CoA + L-Serine → O-Acetyl-L-serine + CoA  (cytosol)
   Genes: epsC [ROTMU0001_RS00180]

19. O-acetyl-L-serine sulfhydrylase, EC 2.5.1.47
   O-Acetyl-L-serine + Thiosulfate → Acetate + S-Sulfo-L-cysteine  (cytosol)
   Genes: cysK [ROTMU0001_RS00185]

Subsystem: Cysteine and methionine metabolism